# SLC9A1
Type: protein
Organism: Homo sapiens
Identifier: P19634
Protein name: Sodium/hydrogen exchanger 1

Curated causal relations that act on it:
1. MAP3K14 (Mitogen-activated protein kinase kinase kinase 14) up-regulates the activity of SLC9A1 by phosphorylation.
  Evidence (PMID 11369779; Homo sapiens): The Nck-interacting kinase (NIK) phosphorylates the Na+-H+ exchanger NHE1 and regulates NHE1 activation by platelet-derived growth factor. We now show that NIK binds to and divergently activates the plasma membrane Na(+)-H(+) exchanger NHE1.
2. MAPK1 (Mitogen-activated protein kinase 1) up-regulates SLC9A1 by phosphorylation at Ser770 (MMRSKETsSPGTDDV).
  Evidence (PMID 17209041; Homo sapiens): We have demonstrated that the map kinases extracellular signal-regulated kinases 1 and 2 (erk1/2) are implicated in growth factor activation of nhe1. / our results suggest that amino acids ser770 and ser771 mediate erk-dependent activation of the na+/h+ exchanger in vivo.
3. MAPK14 (Mitogen-activated protein kinase 14) up-regulates SLC9A1 by phosphorylation at Ser726 (IDPASPQsPESVDLV), Ser729 (ASPQSPEsVDLVNEE), Ser723 (VITIDPAsPQSPESV), Thr718 (KEDLPVItIDPASPQ).
  Evidence (PMID 18701649; Homo sapiens): Such results suggest that during apoptosis, oxidative stress could activate p38 mapk, phosphorylating nhe1 at s726 and s729.
  Evidence (PMID 11604491; Homo sapiens): Trophic factor withdrawal: p38 mitogen-activated protein kinase activates nhe1, which induces intracellular alkalinization. activated p38 mapk directly phosphorylated the c terminus of nhe1 within a 40-amino-acid region. Analysis by mass spectroscopy identified four phosphorylation sites on nhe1, thr 717, ser 722, ser 725, and ser 728.
4. ROCK1 (Rho-associated protein kinase 1) up-regulates the activity of SLC9A1 by phosphorylation.
  Evidence (PMID 27302366; Homo sapiens): We then engineered the T653A NHE1 mutant (ROCKA mutant), which can not be phosphorylated by p160ROCK. p160ROCK has also been shown to activate NHE1 at threonine 653 , in close vicinity to the Akt phosphorylation site at serine 648.
5. RPS6K (protein family: RPS6KA5, RPS6KA4, RPS6KA3, RPS6KA2, RPS6KA1) up-regulates SLC9A1 by phosphorylation at Ser703 (MSRARIGsDPLAYEP).
  Evidence (PMID 10400637; Homo sapiens): The results indicate that p90rsk phosphorylates serine 703 of nhe-1, and this phosphorylation is required for growth factor stimulation of na+/h+ exchange.
6. RPS6KA1 (Ribosomal protein S6 kinase alpha-1) up-regulates SLC9A1 by phosphorylation at Ser703 (MSRARIGsDPLAYEP).
  Evidence (PMID 10400637; Homo sapiens): The results indicate that p90rsk phosphorylates serine 703 of nhe-1, and this phosphorylation is required for growth factor stimulation of na+/h+ exchange.
7. RPS6KA3 (Ribosomal protein S6 kinase alpha-3) up-regulates the activity of SLC9A1 by phosphorylation at Ser703 (MSRARIGsDPLAYEP).
  Evidence (PMID 30377223; Homo sapiens): In pressured arteries, RSK2 dependent activation of NHE-1 was associated with increased intracellular Ca 2+ transients, which would be expected to increase MLCK activity, thereby contributing to basal tone and myogenic responses. Together, these data indicate that Ser 703 in NHE-1 is phosphorylated by RSK2, that RSK2 is associated with NHE-1, and that the time course of NHE-1 phosphorylation in response to intraluminal pressure is fast enough for this phosphorylation event to contribute to myogenic vasoconstriction.
8. SGK1 (Serine/threonine-protein kinase Sgk1) up-regulates the activity of SLC9A1 by phosphorylation at Ser703 (MSRARIGsDPLAYEP).
  Evidence (PMID 25270604; Homo sapiens): Phosphorylation of NHE1 Ser 703 by SGK1 is essential for the binding of 14-3-3 protein to NHE1 , ] which, in turn, is critical in the activation of this Na + / H + exchanger , ]. These data suggest that endothelial SGK1 activates NHE1 in response to MG treatment.